OptFlux repository model iCyh755: N-Glycan biosynthesis
Organism: an organism that the file does not name
1 reaction and 2 genes.
The model file names no subsystems; reactions are grouped by the subsystem or pathway that their identifiers have in BiGG, VMH, KEGG or MetaCyc, so a group may be only a fragment of its pathway.

- GDP-mannose + Dolichyl phosphate <=> GDP + Dolichyl phosphate D-mannose in the cytosol. GDPmannose:dolichyl-phosphate O-beta-D-mannosyltransferase (EC 2.4.1.83), encoded by (Cyan8802_2085) and (Cyan8802_3936).